# Lactotransferrin (gene LTF, UniProt P24627, HMDBP13702); also called Lactoferrin

Organism: Bos taurus
EC: 3.4.21.-
Specific function: Transferrins are iron binding transport proteins which can bind two Fe(3+) ions in association with the binding of an anion, usually bicarbonate.Lactotransferrin is a major iron-binding and multifunctional protein found in exocrine fluids such as breast milk and mucosal secretions. Has antimicrobial activity. Antimicrobial properties may include bacteriostasis, which is related to its ability to sequester free iron and thus inhibit microbial growth, as well as direct bactericidal properties leading to the release of lipopolysaccharides from the bacterial outer membrane. The most effective inhibitory activity is seen against E.coli and P.aeruginosa. Has anabolic, differentiating and anti-apoptotic effects on osteoblasts and can also inhibit osteoclastogenesis, possibly playing a role in the regulation of bone growth. Interferes with the lipopolysaccharide (LPS)-stimulated TLR4 signaling, but cannot directly stimulate the TLR4 signaling pathway and subsequent NF-kappa-B activation.Lactoferricin B is an antimicrobial peptide. Inhibits the growth of Gram-negative and Gram-positive bacteria.The lactotransferrin transferrin-like domain 1 functions as a serine protease of the peptidase S60 family that cuts arginine rich regions. This function contributes to the antimicrobial activity. Shows a preferential cleavage at -Arg-Ser-Arg-Arg-|- and -Arg-Arg-Ser-Arg-|-, and of Z-Phe-Arg-|-aminomethylcoumarin sites.
Domains: Transferrin (PF00405)

## Associated metabolites
Lactoferricin; Lactoferricin B; Lipopolysaccharide

## Gene Ontology
Biological process: negative regulation of ATPase activity; innate immune response in mucosa; bone morphogenesis; antibacterial humoral response; negative regulation by host of viral process; antifungal humoral response; antimicrobial humoral immune response mediated by antimicrobial peptide; positive regulation of osteoblast differentiation; killing of cells of other organism; membrane disruption in other organism; negative regulation of viral genome replication; negative regulation of cysteine-type endopeptidase activity; negative regulation of lipopolysaccharide-mediated signaling pathway; negative regulation of osteoclast development; negative regulation of single-species biofilm formation in or on host organism; negative regulation of tumor necrosis factor (ligand) superfamily member 11 production; positive regulation of bone mineralization involved in bone maturation; positive regulation of chondrocyte proliferation; positive regulation of toll-like receptor 4 signaling pathway; regulation of tumor necrosis factor production; positive regulation of osteoblast proliferation; iron ion transport; defense response to Gram-negative bacterium; regulation of cytokine production; positive regulation of NF-kappaB transcription factor activity; iron ion homeostasis; positive regulation of I-kappaB kinase/NF-kappaB cascade; negative regulation of apoptotic process; ossification
Cellular component: plasma membrane; extracellular space; cell surface; specific granule; recycling endosome; early endosome; protein-containing complex
Molecular function: cysteine-type endopeptidase inhibitor activity; protein serine/threonine kinase activator activity; receptor binding; iron ion binding; lipopolysaccharide binding; heparin binding; serine-type endopeptidase activity

## References
PMID 2001696, PMID 1718281, PMID 8206385, PMID 2805645, PMID 1599934, PMID 8980754, PMID 15222473, PMID 15166119, PMID 20345905, PMID 9398529, PMID 9521752